indole-3-carboxylate decarboxylase
Rhea reaction RHEA:31015

Enzyme classification: EC 4.1.1.92, indole-3-carboxylate decarboxylase
Equation: indole-3-carboxylate + H(+) = indole + CO2
Left side:
- indole-3-carboxylate: CHEBI:62448; formula C9H6NO2, charge -1; SMILES O=C([O-])c1c[nH]c2ccccc12
- H(+) [hydron]: CHEBI:15378; formula H, charge 1; SMILES [H+]
Right side:
- indole [1H-indole]: CHEBI:16881; formula C8H7N, charge 0; SMILES c1ccc2[nH]ccc2c1
- CO2 [carbon dioxide]: CHEBI:16526; formula CO2, charge 0; SMILES O=C=O
Reaction SMILES (left to right): O=C([O-])C1=CN/C2=C\C=C/C=C\12.[H+]>>C1=CC2=C/C=C\C=C\2N1.O=C=O
Status: approved, chemically balanced.
Cross-references: KEGG R09488; MetaCyc RXN-12341

Literature: PMID:12506977
